Menaquinone biosynthesis in Shewanella sp. (strain MR-7)

Class: Quinol/quinone metabolism

Member: 2-succinyl-5-enolpyruvyl-6-hydroxy-3-cyclohexene-1-carboxylate synthase, gene menD (Shewmr7_3840), UniProt Q0HPY8, EC 2.2.1.9
  isochorismate + 2-oxoglutarate + H(+) = 5-enolpyruvoyl-6-hydroxy-2-succinyl-cyclohex-3-ene-1-carboxylate + CO2 [RHEA:25593]
  Cofactors: Mg(2+), Mn(2+), thiamine diphosphate
  Evidence for the pathway: by sequence model

Sub-pathway: menaquinol from 1,4-dihydroxy-2-naphthoate
Step 2 of 2: Ubiquinone/menaquinone biosynthesis C-methyltransferase UbiE, gene ubiE (Shewmr7_0405), UniProt Q0HZP7, EC 2.1.1.163, 2.1.1.201
  a 2-demethylmenaquinol + S-adenosyl-L-methionine = a menaquinol + S-adenosyl-L-homocysteine + H(+) [RHEA:42640]
  a 2-methoxy-6-(all-trans-polyprenyl)benzene-1,4-diol + S-adenosyl-L-methionine = a 5-methoxy-2-methyl-3-(all-trans-polyprenyl)benzene-1,4-diol + S-adenosyl-L-homocysteine + H(+) [RHEA:28286]
  Evidence for the pathway: by sequence model
